Organism: Homo sapiens
Category: Drug Action

Compounds and other labels in the diagram
Pivampicillin

Pathway: Pivampicillin Drug Metabolism Action Pathway (PW145471)